S-adenosyl-L-methionine:orsellinate-[acp] O-methyltransferase
KEGG reaction R11413

Equation
S-Adenosyl-L-methionine + Orsellinate-[acp] <=> S-Adenosyl-L-homocysteine + 2-Methoxyorsellinate-[acp]

Compounds
S-Adenosyl-L-methionine (C00019, C15H22N6O5S)
S-Adenosyl-L-homocysteine (C00021, C14H20N6O5S)
Orsellinate-[acp] (C21343, C8H7O3SR)
2-Methoxyorsellinate-[acp] (C21344, C9H9O3SR)

Substrate-product pairs
S-Adenosyl-L-methionine / S-Adenosyl-L-homocysteine (RC00003)
Orsellinate-[acp] / 2-Methoxyorsellinate-[acp] (RC00392)

Pathways
Biosynthesis of enediyne antibiotics (map01059)
Metabolic pathways (map01100)
Biosynthesis of secondary metabolites (map01110)

Modules
Calicheamicin biosynthesis, calicheamicinone => calicheamicin (M00833)
Calicheamicin orsellinate moiety biosynthesis, malonyl-CoA => orsellinate-ACP => 5-iodo-2,3-dimethoxyorsellinate-ACP (M00834)

Enzymes
(EC 2.1.1.-)

Orthologs
orsellinic acid C2-O-methyltransferase (calO6, K21255)
